# Globoside GalGb3Cer (t18:0)

SwissLipids class SLM:000758225.
Synonyms: alpha-D-Gal-(1->3)-alpha-D-Gal-(1->4)-beta-D-Gal-(1->4)-beta-D-Glc-(1<->1')-ceramide(t18:0)
Parent class: Globoside GalGb3Cer
Formula: C43H78NO24R
SMILES: [C@@H]1([C@@H]([C@H]([C@@H]([C@H](O1)CO)O[C@H]2[C@@H]([C@H]([C@H]([C@H](O2)CO)O[C@@H]3[C@@H]([C@H]([C@H]([C@H](O3)CO)O)O[C@@H]4[C@@H]([C@H]([C@H]([C@H](O4)CO)O)O)O)O)O)O)O)O)OC[C@@H]([C@@H]([C@@H](CCCCCCCCCCCCCC)O)O)NC(=O)*
ChEBI: CHEBI:141035
Lipid structures in the class: 85